Amino-acid degradation in Escherichia coli (strain K12 / DH10B)

Class: Amino-acid degradation

Member: Glutarate 2-hydroxylase, gene glaH (ECDH10B_2826), UniProt B1XBW5, EC 1.14.11.64
  glutarate + 2-oxoglutarate + O2 => (S)-2-hydroxyglutarate + succinate + CO2 [RHEA:13821]
  Cofactors: Fe(2+)
  Function: Acts as an alpha-ketoglutarate-dependent dioxygenase catalyzing hydroxylation of glutarate (GA) to L-2-hydroxyglutarate (L2HG). Functions in a L-lysine degradation pathway that proceeds via cadaverine, glutarate and L-2-hydroxyglutarate.
  Evidence for the pathway: by sequence model
Member: Gamma-aminobutyraldehyde dehydrogenase, gene patD (ECDH10B_1574), UniProt B1XDF5, EC 1.2.1.19, 1.2.1.-
  4-aminobutanal + NAD(+) + H2O => 4-aminobutanoate + NADH + 2 H(+) [RHEA:19105]
  5-aminopentanal + NAD(+) + H2O => 5-aminopentanoate + NADH + 2 H(+) [RHEA:61632]
  Function: Catalyzes the oxidation 4-aminobutanal (gamma-aminobutyraldehyde) to 4-aminobutanoate (gamma-aminobutyrate or GABA). This is the second step in one of two pathways for putrescine degradation, where putrescine is converted into 4-aminobutanoate via 4-aminobutanal. Also functions as a 5-aminopentanal dehydrogenase in a a L-lysine degradation pathway to succinate that proceeds via cadaverine, glutarate and L-2-hydroxyglutarate.
  Evidence for the pathway: by sequence model
